MNXR195556: reaction in the MetaNetX namespace

Reaction: NADH + 9,13-cis-Retinoic acid + H(+) = 9-cis-retinal + NAD(+) + H2O
Mass and charge balanced.
Compounds:
- NADH (MNXM10; chebi:57945), C21H27N7O14P2, charge -2, SMILES NC(=O)C1=CN([C@@H]2O[C@H](COP(=O)([O-])OP(=O)([O-])OC[C@H]3O[C@@H](N4C=NC5=C4N=CN=C5N)[C@H](O)[C@@H]3O)[C@@H](O)[C@H]2O)C=CC1
- 9,13-cis-Retinoic acid (MNXM1364382; chebi:177281), C20H28O2, charge 0, SMILES CC1=C(/C=C/C(C)=C\C=C\C(C)=C/C(=O)O)C(C)(C)CCC1
- H(+) (MNXM1; mnx:PROTON), H, charge 1, SMILES [H+]
- 9-cis-retinal (MNXM1364170; metacycM:CPD-13536), C20H28O, charge 0, SMILES CC1=C(/C=C/C(C)=C\C=C\C(C)=C/C=O)C(C)(C)CCC1
- NAD(+) (MNXM8; chebi:57540), C21H26N7O14P2, charge -1, SMILES NC(=O)C1=CC=C[N+]([C@@H]2O[C@H](COP(=O)([O-])OP(=O)([O-])OC[C@H]3O[C@@H](N4C=NC5=C4N=CN=C5N)[C@H](O)[C@@H]3O)[C@@H](O)[C@H]2O)=C1
- H2O (WATER; mnx:WATER), H2O, charge 0, SMILES [H]O[H]
EC numbers: 1.2.1

The same reaction in each source database:
- MetaCyc RXN-21047: 9-cis-retinal + NAD+ + H2O => 9-cis-retinoate + NADH + 2 H+
